FBXL14: pathway-derived functional interactions
Reactome functional interaction network. Organism: Homo sapiens.

- FBXL14 acts on [catalysis, same complex, shared input] UBE2A.
- FBXL14 acts on and is acted on by [catalysis, same complex, shared input] CCDC22, COMMD1, CUL1, DCUN1D3, RBX1, RPS27A, SKP1, UBA52, UBB, UBC.
- FBXL14 acts on and is acted on by [catalysis, shared input] BTRC, CCNF, DTX3L, FBXL12, FBXL13, FBXL15, FBXL16, FBXL18, FBXL19, FBXL20, FBXL21P, FBXL22, FBXL3, FBXL4, FBXL5, FBXL7, FBXL8, FBXO10, FBXO11, FBXO15, FBXO17, FBXO2, FBXO21, FBXO22, FBXO27, FBXO30, FBXO31, FBXO32, FBXO4, FBXO40, FBXO41, FBXO44, FBXO6, FBXO7, FBXO9, FBXW10, FBXW11, FBXW12, FBXW2, FBXW4, FBXW5, FBXW7, FBXW8, FBXW9, HECTD2, HERC5, HERC6, HUWE1, LMO7, LONRF1, MIB2, MYLIP, NEDD4L, RBBP6, RBCK1, RLIM, RNF114, RNF115, RNF144B, RNF19A, RNF19B, RNF213, RNF217, SIAH1, SIAH2, SKP2, SMURF2, SPSB1, TRIM21, TRIM36, TRIM69, TRIP12, UBR2, UNKL, WSB1, ZNRF1, ZNRF2.
- FBXL14 is acted on by [catalysis, inhibition, same complex, shared input] DCUN1D1, NEDD8, UBE2M.
- FBXL14 is acted on by [catalysis] COPS2, COPS3, COPS4, COPS5, COPS6, COPS7A, COPS7B, COPS8, GPS1.
- FBXL14 is functionally linked, without direction, to [same complex, shared input] CAND1.